Pathway figure: Schematic representation for the role of Alpha-toxin in the inhibition of macrophage apoptosis by S
Paper: The Janus Face of a-Toxin: A Potent Mediator of Cytoprotection in Staphylococci-Infected Macrophages. Joanna Koziel, et al. J Innate Immun. ;7(2):187-198. PMC4348342, F8
Possible Homo sapiens genes, matched automatically to the figure's text: TLR9, TLR4, TLR5, TLR10, IL6R, TLR6, MCL1, TLR1, TLR8, TLR7, RELA, RELB, IL6, TLR2, NFKB2, NFKB1, REL, TLR3

Caption: Schematic representation for the role of α-toxin in the inhibition of macrophage apoptosis by S. aureus. S. aureus is recognized by TLR2 (1), initiating a signaling cascade via the NFκB pathway (2). Simultaneously, phagocytosed bacteria (3) escape from phagosomes through α-toxin-mediated lysis of the membrane (4). The cytoplasmic bacteria then interact with intracellular/cytoplasmatic receptors (5), triggering signaling pathways that lead to NFκB activation (6). Activated NFκB either directly (7), or indirectly, via IL-6-dependent autocrine signaling (8), stimulates Mcl-1 expression, which results in cytoprotection of the infected cells.
